Pathway: L-leucine biosynthesis
Organism: Saccharolobus islandicus (strain Y.N.15.51 / Yellowstone #2) (Sulfolobus islandicus)

Class: Amino-acid biosynthesis

Sub-pathway: L-leucine from 3-methyl-2-oxobutanoate
Step 2 of 4: 3-isopropylmalate dehydratase small subunit, gene leuD (YN1551_2866), UniProt C3NMW1, EC 4.2.1.33
  (2R,3S)-3-isopropylmalate = (2S)-2-isopropylmalate [RHEA:32287]
  Function: Catalyzes the isomerization between 2-isopropylmalate and 3-isopropylmalate, via the formation of 2-isopropylmaleate.
  Evidence for the pathway: by sequence model
